MNXR162781: reaction in the MetaNetX namespace

Reaction: 4-hydroxybutyrate (MNXM1093090) + NAD(+) (MNXM8) = NADH (MNXM10) + succinate semialdehyde (MNXM172)
Not balanced or not checked.

The same reaction in each source database:
- BiGG SSAH: Nicotinamide adenine dinucleotide + 4-hydroxybutyrate = 2 H+ + Nicotinamide adenine dinucleotide - reduced + Succinic semialdehyde
